Pathway: L-tryptophan biosynthesis
Organism: Escherichia coli O6:H1 (strain CFT073 / ATCC 700928 / UPEC)

Class: Amino-acid biosynthesis

Sub-pathway: L-tryptophan from chorismate
Step 5 of 5: Tryptophan synthase alpha chain, gene trpA (c1725), UniProt Q8FHW0, EC 4.2.1.20
  (1S,2R)-1-C-(indol-3-yl)glycerol 3-phosphate + L-serine = D-glyceraldehyde 3-phosphate + L-tryptophan + H2O [RHEA:10532]
  Evidence for the pathway: by sequence model
Step 5 of 5: Tryptophan synthase beta chain, gene trpB (c1726), UniProt Q8FHV9, EC 4.2.1.20
  (1S,2R)-1-C-(indol-3-yl)glycerol 3-phosphate + L-serine = D-glyceraldehyde 3-phosphate + L-tryptophan + H2O [RHEA:10532]
  Cofactors: pyridoxal 5'-phosphate
  Function: The beta subunit is responsible for the synthesis of L-tryptophan from indole and L-serine.
  Evidence for the pathway: by sequence model
